Organism: Salmonella typhi

Member: Anaerobic nitric oxide reductase transcription regulator NorR, gene norR (STY2961), UniProt Q8Z4C6
  Function: Required for the expression of anaerobic nitric oxide (NO) reductase, acts as a transcriptional activator for at least the norVW operon. Activation also requires sigma-54.
  Evidence for the pathway: by sequence model
Member: Anaerobic nitric oxide reductase flavorubredoxin, gene norV (STY2962), UniProt Q8Z4C5
  Cofactors: Fe cation, FMN
  Location: Cytoplasm
  Function: Anaerobic nitric oxide reductase; uses NADH to detoxify nitric oxide (NO), protecting several 4Fe-4S NO-sensitive enzymes. Has at least 2 reductase partners, only one of which (NorW, flavorubredoxin reductase) has been identified. NO probably binds to the di-iron center; electrons enter from the NorW at rubredoxin and are transferred sequentially to the FMN center and the di-iron center. Also able to function as an aerobic oxygen reductase.
  Evidence for the pathway: by sequence model
Member: Nitric oxide reductase FlRd-NAD(+) reductase, gene norW (STY2963), UniProt Q8Z4C4, EC 1.18.1.-
  2 reduced [nitric oxide reductase rubredoxin domain] + NAD(+) + H(+) = 2 oxidized [nitric oxide reductase rubredoxin domain] + NADH [RHEA:42960]
  Cofactors: FAD
  Location: Cytoplasm
  Function: One of at least two accessory proteins for anaerobic nitric oxide (NO) reductase. Reduces the rubredoxin moiety of NO reductase.
  Evidence for the pathway: by sequence model

Pathway: nitric oxide reduction (nitrogen metabolism) in Salmonella typhi.
